LINC02133 (Homo sapiens): relations recorded in Comparative Toxicogenomics Database

LINC02133 is affected by aflatoxin B1 [PMID 30157460]; benzo[a]pyrene [PMID 30157460]; benzo[e]pyrene [PMID 30157460]; methapyrilene [PMID 30157460].